SynGO synapse annotation of Iqgap1
Organism: Rattus norvegicus
Type: Gene Ontology causal activity model
Rationale: Figure 1,2: yeast two-hybrid and co-immunoprecipitation in HEK293T cells showed IQGAP1 interacts with GluR4 (GRIA4). Figure 3: "Myc-tagged full-length α-Actinin-1 and IQGAP1 clones were transfected into low density hippocampal primary neuronal cultures together with GFP-tagged GluR4, and the cellular localization of these proteins was analyzed by immunocytochemistry 2 days after transfection. GFP-GluR4, myc-α-Actinin-1 and myc-IQGAP1 all showed punctate signals throughout the dendrite, both in the shafts and the putative spines (Fig. 3). Moreover, clusters of GFP-GluR4 overlapped extensively with those of myc-α-Actinin-1 (Fig. 3a) and myc-IQGAP1 (Fig. 3b). Co-localizations patterns were even clearer with the surface population of GFP-GluR4 that was specifically labeled by live staining.". Experimental description: Although not explicitly mentioned, rat species was used throughout the paper. e.g. in pulldowns; "Moreover, co-immunoprecipitation experiments from rat cerebellar P2 extracts using an anti-GluR4 antiserum confirmed the interaction between α-Actinin-1 and GluR4 in brain (Fig. 2c)." antibody; anti-IQGAP1 (BD Biosciences, Franklin Lakes, NJ, USA)
Gene products: Iqgap1

Annotated activities:
1. activity of Iqgap1 [cell-based assay, cell-free assay, confocal microscopy, direct assay, over expression analysis: PMID 16190873]
   occurs in: postsynapse (part of hippocampal formation) [PMID 16190873]